Organism: Homo sapiens
Type: enzyme
EC: 1.14.11.2
Location: Endoplasmic reticulum lumen (Probable)
General function: Involved in oxidoreductase activity
Specific function: Catalyzes the post-translational formation of 4-hydroxyproline in -Xaa-Pro-Gly- sequences in collagens and other proteins.
Domains: 2OG-FeII_Oxy (PF03171), P4Ha_N (PF08336)

## Reactions
L-proline-[procollagen] + Oxoglutaric acid + Oxygen = trans-4-hydroxy-L-proline-[procollagen] + Succinic acid + CO(2) (experimental data)
reaction R01252 (experimental data)

## Associated metabolites
Ascorbic acid; 4-Hydroxyproline; L-Proline; Oxoglutaric acid; Succinic acid; Fe2+; Oxygen; Carbon dioxide

## Pathways
Arginine and proline metabolism (map00330); Arginine and proline metabolism (map00330); Arginine: Glycine Amidinotransferase Deficiency (AGAT Deficiency) (SMP00362); Creatine deficiency, guanidinoacetate methyltransferase deficiency (SMP00504); Guanidinoacetate Methyltransferase Deficiency (GAMT Deficiency) (SMP00188); Hyperornithinemia with gyrate atrophy (HOGA) (SMP00505); Hyperornithinemia-hyperammonemia-homocitrullinuria [HHH-syndrome] (SMP00506); Hyperprolinemia Type I (SMP00361); Hyperprolinemia Type II (SMP00360); L-arginine:glycine amidinotransferase deficiency (SMP00507); Ornithine Aminotransferase Deficiency (OAT Deficiency) (SMP00363); Prolidase Deficiency (PD) (SMP00207); Prolinemia Type II (SMP00208)

## Gene Ontology
Cellular component: endoplasmic reticulum lumen
Component: endoplasmic reticulum; intracellular membrane-bounded organelle; membrane-bounded organelle; organelle
Function: oxidoreductase activity, acting on single donors with incorporation of molecular oxygen, incorporation of two atoms of oxygen; oxidoreductase activity, acting on single donors with incorporation of molecular oxygen; oxidoreductase activity, acting on paired donors, with incorporation or reduction of molecular oxygen; oxidoreductase activity, acting on paired donors, with incorporation or reduction of molecular oxygen, 2-oxoglutarate as one donor, and incorporation of one atom each of oxygen into both donors; peptidyl-proline dioxygenase activity; procollagen-proline dioxygenase activity; procollagen-proline 4-dioxygenase activity; l-ascorbic acid binding; iron ion binding; cation binding; metal ion binding; transition metal ion binding; catalytic activity; binding; ion binding; vitamin binding; oxidoreductase activity
Molecular function: procollagen-proline 4-dioxygenase activity; iron ion binding; oxidoreductase activity, acting on single donors with incorporation of molecular oxygen, incorporation of two atoms of oxygen; L-ascorbic acid binding
Process: metabolic process; oxidation reduction

## References
PMID 15489334, PMID 17974005, PMID 12975309, PMID 14500733, PMID 12874193

Protein: Prolyl 4-hydroxylase subunit alpha-3 (gene P4HA3, UniProt Q7Z4N8, HMDBP09111, locus 11q13.4); also called 4-PH alpha-3, Procollagen-proline,2-oxoglutarate-4-dioxygenase subunit alpha-3